Gene Expression Profiling of Lymphoblasts from Autistic and Nonaffected Sib Pairs: Altered Pathways in Neuronal Development and Steroid Biosynthesis
Gene Expression Profiling of Lymphoblasts from Autistic and Nonaffected Sib Pairs: Altered Pathways in Neuronal Development and Steroid Biosynthesis. Valerie W. Hu, et al. PLoS One. 2009;4(6):e5775. PMC2685981, F1

Red denotes genes with increased expression in the autistic sibling while green indicates decreased expression. Note that inflammation, epilepsy, liver disease, diabetes, and schizophrenia are among the pathological processes associated with this gene network while apoptosis, differentiation, and regulation of action potential are among the cellular processes that are influenced by this set of genes.

Text mining of the figure suggests these Homo sapiens genes: COL24A1, IFI16, RELA, SRD5A1, ASPSCR1, HSPD1, LIFR, SCN5A, ATP2B2, WASF2, ATRN, CD9, TLR4, PC, IL13, LEP, FAP, LMO4, INS, IL4, PRKCZ, TNF, SP1, GOT2, IL4R, SDC4, HSPA1A, NFKBIZ, CXCR4, LITAF, PDE4DIP, IL1A, SCARB1, BCL7A, SVIL, CD36
